GCSH: pathway-derived functional interactions
Reactome functional interaction network. Organism: Homo sapiens.

GCSH is acted on by [catalysis, shared input] DLST, LIAS, NFU1.
GCSH is acted on by [catalysis] AMT, DLD, GLDC, KGD4, LIPT1, LIPT2, OGDH.
GCSH is functionally linked, without direction, to [shared input] DBT, DLAT, FDX1, NDUFAB1.